Icam1: innate immunity interactions
Curated in InnateDB. Organism: Mus musculus.

- Icam1 physically interacts with Nfkb1 (physical interaction; Icam1 dna). chromatin immunoprecipitation assays, epithelial cell, embryonic cell line, PMID 15657065
- Rela physically interacts with Icam1 (physical interaction; Icam1 dna). chromatin immunoprecipitation assays, epithelial cell, embryonic cell line, PMID 15657065